Zur regulon
Pseudomonas protegens Pf-5, CollecTF

Regulator gene: Q4KKK3

Activated targets (12):
- PFL_6174: site TTGTTATAATATAACAT at NC_004129.6:7012815-7012831, DNA-array expression analysis, Motif-discovery, qRT-PCR [RNA], PMID 22900619
- PFL_6175: site ATGTTATATTATAACAA at NC_004129.6:7012815-7012831, DNA-array expression analysis, Motif-discovery, qRT-PCR [RNA], PMID 22900619
- PFL_6176: site ATGTTATATTATAACAA at NC_004129.6:7014701-7014717, DNA-array expression analysis, Motif-discovery, qRT-PCR [RNA], PMID 22900619
- PFL_6177: site TTGTTATAATATAACAT at NC_004129.6:7014701-7014717, DNA-array expression analysis, Motif-discovery, qRT-PCR [RNA], PMID 22900619
- PFL_4911: site ATGTTATATTGTATCAA at NC_004129.6:5655551-5655567, DNA-array expression analysis, Motif-discovery, qRT-PCR [RNA], PMID 22900619
- PFL_5527: site ATGTGATCTTATAACAA at NC_004129.6:6308824-6308840, DNA-array expression analysis, Motif-discovery, qRT-PCR [RNA], PMID 22900619
- PFL_5528: site TTGTTATAAGATCACAT at NC_004129.6:6308824-6308840, DNA-array expression analysis, Motif-discovery, qRT-PCR [RNA], PMID 22900619
- PFL_0932: site ATGTTATATTGTTTCAA at NC_004129.6:1075046-1075062, DNA-array expression analysis, Motif-discovery, qRT-PCR [RNA], PMID 22900619
- PFL_4896: site ATGTTATTGTATAACGC at NC_004129.6:5639809-5639825, DNA-array expression analysis, Motif-discovery, qRT-PCR [RNA], PMID 22900619
- PFL_3806: site ATGATATGTTATTACAT at NC_004129.6:4404947-4404963, DNA-array expression analysis, Motif-discovery, qRT-PCR [RNA], PMID 22900619
- PFL_0646: site ATGTTACTTTATAACGC at NC_004129.6:754737-754753, DNA-array expression analysis, Motif-discovery, qRT-PCR [RNA], PMID 22900619
- PFL_6194: site TCGTTATATAGTAACGA at NC_004129.6:7033803-7033819, DNA-array expression analysis, Motif-discovery, qRT-PCR [RNA], PMID 22900619
